# Aspartyl-tRNA synthetase, mitochondrial (gene DARS2, UniProt A6QPU5, BMDBP00570)

Organism: Bos taurus
Type: enzyme
EC: 6.1.1.12
General function: Translation, ribosomal structure and biogenesis

## Associated metabolites
L-Aspartic acid